MNXR172406: alpha-D-xyloside xylohydrolase

Reaction: 4-Nitrophenyl beta-isoprimeverose + H2O = 4-nitrophenol + alpha-D-Xylp-(1->6)-beta-D-Glcp
Not balanced or not checked.
EC numbers: 3.2.1.177 (alpha-D-xyloside xylohydrolase)

The same reaction in each source database:
- SABIO-RK 14560: H2O + 4-Nitrophenyl beta-isoprimeverose = p-Nitrophenol + beta-Isoprimeverose
